Pathway figure: The signaling pathway ofGHRregulated by let-7b
Paper: Let-7b regulates the expression of the growth hormone receptor gene in deletion-type dwarf chickens. Shumao Lin, et al. BMC Genomics. 2012;13:306-306. PMC3428657, F1
Candidate Homo sapiens genes, from OCR of the figure and alias matching: IRS1, GHR, SOCS3, LEPR, IGF1
Candidate Mus musculus genes, from OCR of the figure and alias matching: Irs1, Gh, Ghr, Socs3, Lepr

Caption: Schematic illustration of the signaling pathway ofGHRregulated by let-7b. miRNA let-7b inhibits the expression of GHR and regulates SOCS3.SOCS3 regulates the growth and development of chickens through three signaling pathways: inhibiting the phosphorylation of tyrosine in IRS1; inhibiting LEPR; and inhibiting JAK. IRS1, LEPR and JAK are involved in growth, fat synthesis, and cell proliferation.
